Regulon: YcxD regulon
Species: Paenibacillus sp. JDR-2
Database: RegPrecise 3
Biological process: Multidrug efflux
Regulator family: GntR/MocR
Regulator locus tag: Pjdr2_0546
Regulog: YcxD - Bacillales
Regulator type: Transcription factor
Size: 1 genes in 1 operons
Method: comparative genomics reconstruction; positions are relative to the first gene's start codon

Regulated operons:
- ycxC. Site: AACTGTATC-(0)-GATACAGTT-(12)-CGTTGTTTG at -123 (score 10.9). Genes: ycxC (Pjdr2_0545): DMT superfamily drug/metabolite transporter.
